Zanamivir
Mus musculus, Comparative Toxicogenomics Database, MeSH D053243

Interactions in context:
- Zanamivir inhibits the reaction [Ethanol results in decreased expression of and results in decreased activity of CAT protein] (PMID 39988212)
- Zanamivir inhibits the reaction [Ethanol results in increased activity of GPT protein] (PMID 39988212)

Effects on cell and tissue processes:
- Zanamivir results in decreased behavioral response to ethanol (PMID 39988212)
- [Zanamivir results in decreased behavioral response to ethanol] which results in decreased abundance of Ethanol, in Serum (PMID 39988212)
- Zanamivir inhibits the reaction [[Ethanol affects glutathione metabolic process] which results in decreased abundance of Glutathione], in Liver (PMID 39988212)
- Zanamivir inhibits the reaction [[Ethanol affects lactate metabolic process] which results in increased abundance of Lactic Acid], in Liver (PMID 39988212)
- Zanamivir inhibits the reaction [Ethanol results in increased L-alanine:2-oxoglutarate aminotransferase activity], in Liver (PMID 39988212)
- Zanamivir inhibits the reaction [[Ethanol results in increased L-alanine:2-oxoglutarate aminotransferase activity] which results in increased activity of GPT protein], in Liver (PMID 39988212)
- Zanamivir inhibits the reaction [Ethanol results in increased L-aspartate:2-oxoglutarate aminotransferase activity], in Liver (PMID 39988212)
- Zanamivir inhibits the reaction [[Ethanol results in increased lipid oxidation] which results in increased abundance of Malondialdehyde], in Liver (PMID 39988212)
- Zanamivir inhibits the reaction [Ethanol results in decreased superoxide dismutase activity], in Liver (PMID 39988212)
